3-Octanone (cpd17379) in ModelSEED biochemistry

formula C8H16O, charge 0; SMILES CCCCCC(=O)CC; InChIKey RHLVCLIPMVJYKS-UHFFFAOYSA-N

Synonyms: 3-Oxooctane; Amyl ethyl ketone; EAK; Ethyl amyl ketone; Ethyl n-amyl ketone; Ethyl n-pentyl ketone; Ethyl pentyl ketone; n-Amyl ethyl ketone

KEGG C17145; ChEBI 80946

Consumed in:
- NADPH + O2 + H+ + 3-Octanone => H2O + NADP + pentyl propanoate (rxn53772)
- NADPH + O2 + H+ + 3-Octanone => H2O + NADP + ethyl caproate (rxn53776)